# Straboviridae DNA replication protein
KEGG ortholog K27666
Symbol: gp69

[Functional classification]
KEGG Orthology (KO) > Brite Hierarchies > Viral protein families > Viral proteins
Viral proteins > dsDNA viruses (phages) > Escherichia phage

[References]
Macdonald PM and Mosig G. Regulation of a new bacteriophage T4 gene, 69, that spans an origin of DNA replication. EMBO J 3:2863-71 (1984) PMID:6098451
Mosig G and Macdonald P. A new membrane-associated DNA replication protein, the gene 69 product of bacteriophage T4, shares a patch of homology with the Escherichia coli dnaA  protein. J Mol Biol 189:243-8 (1986) PMID:3023622
